3-amino-2,4-dihydroxybenzoate (cpd39619) in ModelSEED biochemistry

formula C7H6NO4, charge -1; SMILES Nc1c(O)ccc(C(=O)[O-])c1O; InChIKey GBAYSGRTRJSJIK-UHFFFAOYSA-M

Synonyms: 2,4-dihydroxy-3-aminobenzoate; 3-amino-2,4-dihydroxybenzoic acid

MetaCyc CPD-23563; ChEBI 180657

Formed in:
- NADPH + O2 + H+ + 3,4-AHBA => H2O + NADP + 3-amino-2,4-dihydroxybenzoate (rxn56640)
Consumed in:
- S-Adenosyl-L-methionine + 3-amino-2,4-dihydroxybenzoate <=> S-Adenosyl-homocysteine + H+ + 3-amino-2-hydroxy-4-methoxybenzoate (rxn56642)
- ATP + CoA + 3-amino-2,4-dihydroxybenzoate <=> PPi + AMP + 3-amino-2,4-dihydroxybenzoyl-CoA (rxn60000)